NADP-reducing hydrogenase subunit HndC
KEGG ortholog K18331
Symbol: hndC
EC: 1.12.1.3

Functional classification
  KEGG Orthology (KO) > Not Included in Pathway or Brite > Unclassified: metabolism > Enzymes with EC numbers
  Enzymes > 1. Oxidoreductases > 1.12  Acting on hydrogen as donor > 1.12.1  With NAD+ or NADP+ as acceptor > 1.12.1.3  hydrogen dehydrogenase (NADP+)

Cross-references
  COG: COG1894
  GO: 0050583

References
  de Luca G et al. The NADP-reducing hydrogenase of Desulfovibrio fructosovorans: evidence for a native complex with hydrogen-dependent methyl-viologen-reducing activity. Biochem Biophys Res Commun 248:591-6 (1998) PMID:9703971
  Malki S et al. Characterization of an operon encoding an NADP-reducing hydrogenase in Desulfovibrio fructosovorans. J Bacteriol 177:2628-36 (1995) PMID:7751270
